Pectin degradation in Salmonella paratyphi A (strain ATCC 9150 / SARB42)

Class: Glycan metabolism

Sub-pathway: 2-dehydro-3-deoxy-D-gluconate from pectin
Step 4 of 5: 4-deoxy-L-threo-5-hexosulose-uronate ketol-isomerase, gene kduI (SPA2885), UniProt Q5PEP3, EC 5.3.1.17
  5-dehydro-4-deoxy-D-glucuronate = 3-deoxy-D-glycero-2,5-hexodiulosonate [RHEA:23896]
  Cofactors: Zn(2+)
  Evidence for the pathway: by sequence model
